Pathway figure: Theoretical illustration of a Multivariate Cholesky Decomposition showing genetic and environmental pathways between polygenic risk scores, DSM-IV MDD, and suicide behaviors
Paper: Genetic Overlap Between DSM-IV Major Depressive Disorder and Suicidal Behaviors: Evidence from Polygenic Risk Scores in Young Adult Twins. Nathan A. Gillespie, et al. Behav Genet. 2025 Sep 24;55(6). PMC12719343, F1
Candidate Homo sapiens genes, from OCR of the figure and alias matching: ADRA1D, GPR162, IGKV3D-20, IGKV3-25, IGKV2-26, GPA33, WNK3, TCF4, SNORA63, NDUFAF3

Caption: Theoretical illustration of a Multivariate Cholesky Decomposition showing genetic and environmental pathways between polygenic risk scores, DSM-IV MDD, and suicide behaviors. PRS polygenic risk score, DSM-IV MDD diagnostic and statistical manual of mental disorders, 4th Edition Major Depressive Disorder. A1, A2, and A3 denote additive genetic sources of variance for the PRS, MDD-IV MDD diagnosis, and the suicide behavior phenotype respectively. E2 and E3 denote non-shared environmental sources. Shared environmental influences (C) and latent variable means not illustrated for brevity. The PRS variance is entirely attributable to additive genetic variance (i.e., no E1 or C1). Single-headed arrows denote pathway coefficients from latent to observed variables. Double-headed arrows indicate fixed unit variance for each latent source
